Text mining of the figure suggests these Homo sapiens genes: CXCL12, CD44, CXCR4, CD40, BAX, KRAS, BCL2, MCL1, PTPN11
Text mining of the figure suggests these Mus musculus genes: Cxcl12, Cd44, Cxcr4, Cd40, Bax, Kras, Bcl2, Mcl1, Ptpn11

Caption: Mechanisms of venetoclax resistance. The figure depicts the four major modalities of resistance to venetoclax: cell-extrinsic mechanisms, outer and inner mitochondrial adaptation, genomic alterations, and expansion of intrinsically resistant subclones. Mechanisms highlighted in purple have been described in acute myeloid leukemia. Those highlighted in blue have been reported in chronic lymphocytic leukemia. See text for pathway details. SCF: stem cell factors; OxPHOS: oxidative phosphorylation; FAO: fatty acid oxidation.
Paper: The mitochondrial anti-apoptotic dependencies of hematologic malignancies: from disease biology to advances in precision medicine. Isacco Ferrarini, et al. Haematologica. 2022 Apr 1;107(4):790-802. PMC8968907, F4
Pathway figure: Mitochondrial anti-apoptotic dependencies of hematologic malignancies: from disease biology to advances in precision medicine
